Reaction: O2 + (S)-3-(4-Hydroxyphenyl)lactate <-> H2O2 + 3-(4-Hydroxyphenyl)pyruvate (SABIO-RK)

Rattus norvegicus: (S)-2-hydroxy-acid oxidase (EC 1.1.3.15), Hao2 (Q07523). Source: Rat kidney L-alpha-hydroxy acid oxidase: isolation of enzyme with one flavine coenzyme per two subunits (PMID 1148170).
  (S)-3-(4-Hydroxyphenyl)lactate + O2 => 3-(4-Hydroxyphenyl)pyruvate + H2O2; tissue kidney; rate law Michaelis-Menten; pH 8.4, 25 °C; Vmax 1.035e-05 mol s^-1 g^-1, Km((S)-3-(4-Hydroxyphenyl)lactate) 0.0019 M